Organism: Prochlorococcus marinus (strain AS9601)

Member: Glucose-6-phosphate isomerase, gene pgi (A9601_09711), UniProt A2BR44, EC 5.3.1.9
  alpha-D-glucose 6-phosphate = beta-D-fructose 6-phosphate [RHEA:11816]
  Location: Cytoplasm
  Evidence for the pathway: by sequence model
Member: Triosephosphate isomerase, gene tpiA (A9601_10411), UniProt A2BRB4, EC 5.3.1.1
  D-glyceraldehyde 3-phosphate = dihydroxyacetone phosphate [RHEA:18585]
  Location: Cytoplasm
  Evidence for the pathway: by sequence model

Pathway: gluconeogenesis (carbohydrate biosynthesis) in Prochlorococcus marinus (strain AS9601).
